Reaction: Xenosiderophore [side 1] + Fe(2+) [side 1] + ADP [side 1] + phosphate [side 1] = Xenosiderophore [side 2] + ATP [side 1] + H2O [side 1]
Not balanced or not checked. Transport between compartments.
Compounds:
- Xenosiderophore (MNXM1094435; biggM:xsiderophore)
- Fe(2+) (MNXM1370983; chebi:29033), Fe, charge 2, SMILES [Fe+2]
- ADP (MNXM40333; chebi:456216), C10H12N5O10P2, charge -3, SMILES NC1=NC=NC2=C1N=CN2[C@@H]1O[C@H](COP(=O)([O-])OP(=O)([O-])[O-])[C@@H](O)[C@H]1O
- phosphate (MNXM9; chebi:43474), HO4P, charge -2, SMILES [H]OP(=O)([O-])[O-]
- ATP (MNXM3; chebi:30616), C10H12N5O13P3, charge -4, SMILES NC1=NC=NC2=C1N=CN2[C@@H]1O[C@H](COP(=O)([O-])OP(=O)([O-])OP(=O)([O-])[O-])[C@@H](O)[C@H]1O
- H2O (WATER; mnx:WATER), H2O, charge 0, SMILES [H]O[H]

The same reaction in each source database:
- BiGG: ADP C10H12N5O10P2 [cytosol] + Fe2+ mitochondria [cytosol] + H+ [cytosol] + Phosphate [cytosol] + Xenosiderophore [cytosol] = ATP C10H12N5O13P3 [cytosol] + H2O H2O [cytosol] + Xenosiderophore [extracellular]

Names: Xenosiderophore Transport via ABC

Source identifiers: BiGG XNSPabc
MetaNetX MNXR163278
